Lysine biosynthesis I

Organism: Oryza sativa
Source: Plant Reactome R-OSA-1119273; GO: obsolete L-lysine biosynthetic process via diaminopimelate and N-succinyl-2-amino-6-ketopimelate (GO:0033359)

lysine biosynthesis I: lysine and diaminopimelate biosynthesis
Developed by Gramene.org

Parent pathway: Amino acid biosynthesis

Steps in order:

Step 1. aspartate kinase
Equation: L-Asp + ATP → L-aspartyl-4-phosphate + ADP
Compartment: cytosol
Catalysed by: aspartate kinase, aspartate kinase activity (EC 2.7.2.4)
L-aspartate is converted to L-aspartyl-4-phosphate by enzymatic activity of aspartate kinase.
Where:
  L-Asp = L-aspartate(1-)
  L-aspartyl-4-phosphate = 4-phospho-L-aspartic acid
  aspartate kinase = any of aspartokinase (LOC_OS03G63330.1), bifunctional aspartokinase/homoserine dehydrogenase (LOC_OS08G25390.1) (Os08g0342400), aspartokinase 3 (LOC_OS01G70300.1) (Os01g0927900), aspartokinase (LOC_OS07G20544.1) (Os07g0300900), bifunctional aspartokinase/homoserine dehydrogenase (LOC_OS09G12290.1) (Os09g0294000)
Followed by: step 2
Leads on, in another pathway, to: aspartate-semialdehyde dehydrogenase plastidic (in Lysine biosynthesis VI)

Step 2. aspartate-semialdehyde dehydrogenase
Equation: L-aspartyl-4-phosphate + NADPH + H+ → L-aspartate-semialdehyde + NADP+ + Pi
Compartment: cytosol
Catalysed by: aspartate-semialdehyde dehydrogenase, aspartate-semialdehyde dehydrogenase (NADP+) activity (EC 1.2.1.11)
L-aspartyl-4-phosphate is converted to L-aspartate-semialdehyde by enzymatic activity of aspartate-semialdehyde dehydrogenase.
Where:
  L-aspartate-semialdehyde = L-aspartic 4-semialdehyde
  aspartate-semialdehyde dehydrogenase = any of semialdehyde dehydrogenase (LOC_OS03G42110.1) (Os03g0617900), semialdehyde dehydrogenase (LOC_OS03G55280.1) (Os03g0760700), semialdehyde dehydrogenase (LOC_OS10G35170.1)
Followed by: step 3
Leads on, in another pathway, to: homoserine dehydrogenase (in Homoserine biosynthesis)

Step 3. dihydrodipicolinate synthase
Equation: L-aspartate-semialdehyde + PYR → L-2,3-dihydrodipicolinate + 2 H2O
Compartment: cytosol
Catalysed by: dihydrodipicolinate synthase, 4-hydroxy-tetrahydrodipicolinate synthase activity (EC 4.3.3.7)
L-aspartate-semialdehyde is converted to L-2,3-dihydrodipicolinate by enzymatic activity of dihydrodipicolinate synthase.
Where:
  PYR = pyruvate
  L-2,3-dihydrodipicolinate = (S)-2,3-dihydrodipicolinic acid
  dihydrodipicolinate synthase = any of dihydrodipicolinate synthase (LOC_OS04G48540.1), dihydrodipicolinate synthase (LOC_OS04G18200.1) (Os04g0254000)
Followed by: step 4
Leads on, in another pathway, to: dipicolinate synthase (in Lysine biosynthesis II); dihydrodipicolinate reductase plastidic (in Lysine biosynthesis VI)

Step 4. dihydrodipicolinate reductase
Equation: L-2,3-dihydrodipicolinate + NAD(P)H + H+ → tetrahydrodipicolinate + NAD(P)+
Compartment: cytosol
Catalysed by: dihydrodipicolinate reductase, 4-hydroxy-tetrahydrodipicolinate reductase activity (EC 1.17.1.8)
L-2,3-dihydrodipicolinate is converted to tetrahydrodipicolinate by enzymatic activity of dihydrodipicolinate reductase.
Where:
  NAD(P)H = any of NADH, NADPH
  tetrahydrodipicolinate = (S)-2,3,4,5-tetrahydrodipicolinate(2-)
  NAD(P)+ = any of NAD+, NADP+
  dihydrodipicolinate reductase = any of dihydrodipicolinate reductase (LOC_OS03G02570.1), semialdehyde dehydrogenase (LOC_OS03G42110.1) (Os03g0617900), dihydrodipicolinate reductase (LOC_OS02G24020.1) (DAPB1), uncharacterized protein ycf39 (LOC_OS08G44000.1) (Os08g0553800), glyceraldehyde-3-phosphate dehydrogenase (LOC_OS04G40950.1) (GAPC2), glyceraldehyde-3-phosphate dehydrogenase (LOC_OS02G38920.1) (GAPC3), glyceraldehyde-3-phosphate dehydrogenase (LOC_OS06G45590.1) (Os06g0666600), dihydrodipicolinate reductase (LOC_OS03G14120.1) (DAPB2), glyceraldehyde-3-phosphate dehydrogenase (LOC_OS02G07490.1) (Os02g0171100), semialdehyde dehydrogenase (LOC_OS10G35170.1), dihydrodipicolinate reductase (LOC_OS03G02690.1) (Os03g0118600), glyceraldehyde-3-phosphate dehydrogenase (LOC_OS08G03290.1) (GAPC1)
Followed by: step 5
Leads on, in another pathway, to: tetrahydrodipicolinate N-acetyltransferase (in Lysine biosynthesis II); diaminopimelate aminotransferase plastidic (in Lysine biosynthesis VI)

Step 5. 2,3,4,5-tetrahydropyridine-2-carboxylate N-succinyltransferase
Equation: tetrahydrodipicolinate + SUCC-CoA + H2O → N-succinyl-2-amino-6-ketopimelate + CoA-SH
Compartment: cytosol
Tetrahydrodipicolinate is converted to N-succinyl-2-amino-6-ketopimelate by enzymatic activity of an unknown gene product.
Where:
  SUCC-CoA = succinyl-CoA(5-)
  N-succinyl-2-amino-6-ketopimelate = L-2-succinylamino-6-oxoheptanedioic acid
  CoA-SH = coenzyme A(4-)
Followed by: step 6

Step 6. succinyldiaminopimelate aminotransferase
Equation: N-succinyl-2-amino-6-ketopimelate + L-Glu → N-succinyl-L,L-2,6-diaminopimelate + 2OG
Compartment: cytosol
N-succinyl-2-amino-6-ketopimelate is converted to N-succinyl-L,L-2,6-diaminopimelate by enzymatic activity of an unknown gene product.
Where:
  L-Glu = L-glutamate(1-)
  N-succinyl-L,L-2,6-diaminopimelate = N-succinyl-LL-2,6-diaminopimelic acid
  2OG = 2-oxoglutarate(2-)
Followed by: step 7

Step 7. succinyl-diaminopimelate desuccinylase
Equation: N-succinyl-L,L-2,6-diaminopimelate + H2O → L,L-diaminopimelate + SUCCA
Compartment: cytosol
N-succinyl-L,L-2,6-diaminopimelate is converted to L,L-diaminopimelate by enzymatic activity of an unknown gene product.
Where:
  L,L-diaminopimelate = LL-2,6-diaminopimelic acid
  SUCCA = succinate(2-)
Followed by: step 8
Leads on, in another pathway, to: diaminopimelate epimerase plastidic (in Lysine biosynthesis VI)

Step 8. diaminopimelate epimerase
Equation: L,L-diaminopimelate → meso-diaminopimelate
Compartment: cytosol
Catalysed by: diaminopimelate epimerase (LOC_OS12G37960.1) (DAPF), diaminopimelate epimerase activity (EC 5.1.1.7)
L,L-diaminopimelate is converted to meso-diaminopimelate by enzymatic activity of diaminopimelate epimerase.
Where:
  meso-diaminopimelate = meso-2,6-diaminopimelic acid
Follows, from another pathway: N-acetyldiaminopimelate deacetylase (in Lysine biosynthesis II)
Followed by: step 9
Leads on, in another pathway, to: diaminopimelate decarboxylase plastidic (in Lysine biosynthesis VI)

Step 9. diaminopimelate decarboxylase
Equation: meso-diaminopimelate → CO2 + L-Lys
Compartment: cytosol
Catalysed by: pyridoxal-dependent decarboxylase protein (LOC_OS02G24354.1) (LYSA), diaminopimelate decarboxylase activity (EC 4.1.1.20)
Meso-diaminopimelate is converted to L-lysine by enzymatic activity of diaminopimelate decarboxylase.
Where:
  L-Lys = L-lysinium(1+)

Members (22): DAPB1, DAPB2, DAPF, GAPC1, GAPC2, GAPC3, LOC_Os03g02570, LOC_Os03g63330, LOC_Os04g48540, LOC_Os10g35170, LYSA, Os01g0927900, Os02g0171100, Os03g0118600, Os03g0617900, Os03g0760700, Os04g0254000, Os06g0666600, Os07g0300900, Os08g0342400, Os08g0553800, Os09g0294000